Pathway: adenosylcobalamin biosynthesis
Organism: Methanococcus maripaludis (strain C6 / ATCC BAA-1332)

Class: Cofactor biosynthesis

Member: Cobalt transport protein CbiN, gene cbiN (MmarC6_1192), UniProt A9A9I2
  Location: Cell membrane; Multi-pass membrane protein
  Function: Part of the energy-coupling factor (ECF) transporter complex CbiMNOQ involved in cobalt import.
  Evidence for the pathway: by sequence model
Member: Probable cobyric acid synthase, gene cobQ (MmarC6_1457), UniProt A9AA97
  Function: Catalyzes amidations at positions B, D, E, and G on adenosylcobyrinic A,C-diamide. NH(2) groups are provided by glutamine, and one molecule of ATP is hydrogenolyzed for each amidation.
  Evidence for the pathway: by sequence model

Sub-pathway: cob(II)yrinate a,c-diamide from sirohydrochlorin (anaerobic route)
Step 6 of 10: Cobalt-precorrin-5B C(1)-methyltransferase, gene cbiD (MmarC6_1470), UniProt A9AAB0, EC 2.1.1.195
  Co-precorrin-5B + S-adenosyl-L-methionine = Co-precorrin-6A + S-adenosyl-L-homocysteine [RHEA:26285]
  Evidence for the pathway: by sequence model
Step 8 of 10: Probable cobalt-precorrin-6B C(15)-methyltransferase (decarboxylating), gene cbiT (MmarC6_1451), UniProt A9AA91, EC 2.1.1.196
  Co-precorrin-6B + S-adenosyl-L-methionine = Co-precorrin-7 + S-adenosyl-L-homocysteine + CO2 [RHEA:36067]
  Function: Catalyzes the methylation of C-15 in cobalt-precorrin-6B followed by the decarboxylation of C-12 to form cobalt-precorrin-7.
  Evidence for the pathway: by sequence model
